Reaction: mTOR_Raptor_FKBP38 + PRAS40 <-> mTOR_Raptor_PRAS40_FKBP38 (SABIO-RK)

Homo sapiens: enzyme, MTOR (P42345), RPTOR (Q8N122), AKT1S1 (Q96B36), FKBP8 (Q14318), MTOR (P42345), RPTOR (Q8N122), FKBP8 (Q14318), AKT1S1 (Q96B36). Source: Quantification of the effect of amino acids on an integrated mTOR and insulin signaling pathway (PMID 19756306).
  mTOR_Raptor_FKBP38 + PRAS40 => mTOR_Raptor_PRAS40_FKBP38